wars2 (ZFIN:ZDB-GENE-050306-26)
GO-CAM causal activity model. Organism: Danio rerio.

Annotated activities:
- wars2 acts causally upstream of or within sprouting angiogenesis [mutant phenotype: PMID 27389904]